RHEA:65476: 1-propanol + butanoyl-CoA = propyl butanoate + CoA

Left side:
- 1-propanol [propan-1-ol]: CHEBI:28831; formula C3H8O, charge 0; SMILES CCCO
- butanoyl-CoA [butyryl-CoA(4−)]: CHEBI:57371; formula C25H38N7O17P3S, charge -4; SMILES CCCC(=O)SCCNC(=O)CCNC(=O)[C@H](O)C(C)(C)COP(=O)([O-])OP(=O)([O-])OC[C@H]1O[C@@H](n2cnc3c(N)ncnc32)[C@H](O)[C@@H]1OP(=O)([O-])[O-]
Right side:
- propyl butanoate [propyl butyrate]: CHEBI:89719; formula C7H14O2, charge 0; SMILES CCCOC(=O)CCC
- CoA [coenzyme A(4−)]: CHEBI:57287; formula C21H32N7O16P3S, charge -4; SMILES CC(C)(COP(=O)([O-])OP(=O)([O-])OC[C@H]1O[C@@H](n2cnc3c(N)ncnc32)[C@H](O)[C@@H]1OP(=O)([O-])[O-])[C@@H](O)C(=O)NCCC(=O)NCCS
Reaction SMILES (left to right): CCCO.CCCC(=O)SCCNC(=O)CCNC(=O)[C@H](O)C(C)(C)COP(=O)([O-])OP(=O)([O-])OC[C@H]1O[C@@H](N2C=NC3=C2N=CN=C3N)[C@H](O)[C@@H]1OP(=O)([O-])[O-]>>CCCOC(=O)CCC.CC(C)(COP(=O)([O-])OP(=O)([O-])OC[C@H]1O[C@@H](N2C=NC3=C2N=CN=C3N)[C@H](O)[C@@H]1OP(=O)([O-])[O-])[C@@H](O)C(=O)NCCC(=O)NCCS
Status: approved, chemically balanced.

Literature: PMID:19691320
